Organism: Rattus norvegicus
Source: CORUM
Purification: coimmunoprecipitation; cross-linking studies
Reference: PMID 10903424

Subunits (2):
- Cd44 (CD44 molecule): CD44 antigen
- Pdpn (podoplanin): Podoplanin

Complex: Cd44-Ots8 complex
TS-8 may alter the mode of endothelial cell growth and/or migration induced by CD44 in tumor angiogenesis.
Functions: cell migration; cell growth; endothelial cell proliferation
Disease: CD44 is involved in adhesion interactions and tumor metastasis.
